Viridiplantae: enzymatic reactions outside pathways, no EC number (part 1 of 3)

Source: PlantCyc

Reactions (part 1 of 3):
- S-adenosyl-L-methionine + tricin => H+ + S-adenosyl-L-homocysteine + 3',4',5'-O-trimethyltricetin (EC 2.1.1.169; RXN-11584)
   enzyme: flavonoid O-methyltransferase [Triticum aestivum], encoded by OMT2; evidence: PMID 16730127. Note: A cDNA clone was isolated from wheat leaf cDNA database. The cDNA encodes a gene called TaOMT2 whose product sequentially methylates tricetin. The methylated products were identified by thin layer chromatography and they are; 3'-O-methyltricetin, 3',5'-O-dimethyltricetin and 3',4',5'-O-trimethyltricetin. This single enzyme thus catalyzes the biosynthesis of tricin, tricetin and 3',4',5' -trimethyl ether.
- 8-methoxypsoralen <=> 5-hydroxy-8-methoxypsoralen (RXNQT-4379)
   enzyme: CYP82C4 [Arabidopsis thaliana], encoded by AT4G31940; evidence: PMID 18291319, 29581584. Note: CYP82C4 was first described as a cytochrmoe P-450 that hydroxylates the furanocoumarin xanthotoxin at the 5 position. The activity was initially detected by screening 91 Arabidopsis seedlings overexpressing individual P450 enzymes against a panel of 50 compounds. To verify the activity, the gene was cloned and expressed in yeast. A related enzyme, encoded by the CYP82C2 gene, also catalyzed the same activity. The product, 5-hydroxyxanthotoxin, is glycosylated in plants at the newly introduced hydroxyl group. The enzyme was later shown to be involved in the production of fraxetin and sideretin, plant siderophores produced from scopoletin. CYP82C4 was a strong candidate for the enzyme catalyzing the hydroxylation of fraxetin because its expression is upregulated by iron deficiency. Mutation of the gene resulted in disappearance of sideretin and accumulation of fraxetin. The gene was expressed in yeast, and incubation of the microsomal fraction with fraxetin and NADPH resulted in production of sideretin (reduced form).
- (24Z)-4α-hydroxymethyl-stigmasta-7,24(24^1)-dien-3β-ol + a ferrocytochrome b5 + dioxygen + H+ => (24Z)-4α-formyl-stigmasta-7,24(24^1)-dien-3β-ol + a ferricytochrome b5 + H2O (EC 1.14.13; RXN-11936)
   enzyme: 4α-hydroxymethyl-stigmasta-7,24(24^1)-dien-3β-ol-methyl oxidase [Arabidopsis thaliana], encoded by AT1G07420; evidence: PMID 11707264, 14653780. Note: Several lines of evidence suggest that this enzyme is involved in the second of two demethylation steps that occur during plant sterol biosynthesis. It should be capable of performing the reaction: 4α-methyl-δ7-sterol + 3 NADPH + 3H+ + 3 O2 -> a 4α-carboxy, δ-7-sterol + 3 NADP+ + 3 H2O. Enzymes of this class carry out three successive monooxygenation steps on the methyl group causing it to undergo the following series of changes: CH3->CH2OH->CHO->COOH. The final product of these reactions can then be acted on by a 3β-hydroxysteroid-dehydrogenase/C4-decarboxylase and a 3-keto-reductase to produce the final demethylated product. To date, no direct assays of this enzyme's activities have been performed.
- ADP-α-D-glucose + H2O <=> AMP + α-D-glucopyranose 1-phosphate + 2 H+ (RXN-10770)
   enzyme: ADP-glucose pyrophosphohydrolase [Arabidopsis thaliana], encoded by AT4G11980
- a hydroxyacyl-CoA + 3 malonyl-CoA + 2 H+ <=> a hydroxylated tetraketide α-pyrone + 3 CO2 + 4 coenzyme A (RXN-12183)
   enzyme: tetraketide α-pyrone synthase [Arabidopsis thaliana], encoded by PKSB (AT4G34850), PKSA (AT1G02050); evidence: PMID 20442277. Note: LAP5 (AT4G34850) and LAP6 (AT1G02050) belong to the type III polyketide synthase (PKS) superfamily. In vitro assay of the LAP5 and LAP6 recombinant proteins detected multiple enzyme activities, which however does not include naringenin chalcone synthase activity. The recombinant protein was shown to condense one molecule of 4-coumaroyl-CoA with 2 molecule of malonyl-CoA to form trans- and cis-bisnoryangonin. However bisnoryangonin has been reported as an enzymatic 'derailment' product (i.e., an incomplete biosynthetic product that detaches from the enzyme prior to completion of all the enzymatic steps). In addition, no presence of bisnoryangonin or its glycosides was detected in the Arabidopsis plants, indicating that bisnoryangonin is unlikely the in vivo physiological product of LAP5 and LAP6. The recombinant protein was also shown to catalyze condensation reactions using medium- and long-chain fatty acyl-CoA and malonyl-CoA as starter molecules, resulting in the formation of triketide (major products) and tetraketide (minor products) alpha-pyrone lipids. Again, pyrone lipids were not detected in Arabidopsis developing anthers, where LAP5 and LAP6 are supposed to express and function. As such, the physiological substrates and the biological functions of LAP5 and LAP6 remain unclear.
- UDP-α-D-galactose + an XLXG xylogulcan => an XLLG xylogulcan + UDP + H+ (RXN-12417)
   enzyme: xyloglucan galactosyltransferase [Arabidopsis thaliana], encoded by KAM1 (AT2G20370); located in Golgi apparatus; evidence: PMID 12837954, 15863516. Note: Biochemical analysis using crude extracts from Komagataella pastoris cells over-expressing the Arabidopsis thaliana KAM1 protein using radiolabeled UDP-α-D-galactose as the donor substrate revealed that this xyloglucan galactosyltransferase attaches a D-galactose residue specifically to the third xylose residue within the XXXG core structure. The KAM1 gene product has also been implicated in endomembrane organization, and appears to be necessary for cell elongation.
- D-myo-inositol (1,3,4,5)-tetrakisphosphate => D-myo-inositol (1,3,4,6)-tetrakisphosphate (RXN-10956)
   enzyme: D-myo-inositol (1,3,4,5)-tetrakisphosphate isomerase [Arabidopsis thaliana], encoded by AT2G43980
- ADP + H2O <=> H+ + AMP + phosphate (EC 3.6.1.5; RXN-10862)
   enzyme: ADP phosphatase [Arabidopsis thaliana], encoded by AT3G04080, APY2 (AT5G18280)
   enzyme: ecto apyrase [Mimosa pudica], encoded by MP67.2; evidence: PMID 21788364. Note: An enzyme fraction rich in apyrose activity was purified to homogeneity. This enzyme catalyzed the hydrolysis of both ATP and ADP, however, the rate of conversion of ADP was much higher and it was designated as a novel apyrose MP67.2. A cDNA clone was isolated and recombinantly expressed in E.coli for further characterization. The protein shows identity with ecto-apyrase. The tissue distribution studies showed the protein to be present in all tissues; abundant in leaves. Its localization was found to be the plasma membrane.
- Δ24-25-sitosterol + NADPH + H+ => sitosterol + NADP+ (RXN-4224)
   enzyme: Δ24-25-sitosterol reductase [Arabidopsis thaliana], encoded by DWF1 (AT3G19820)
- L-cysteine + an [L-cysteine desulfurase]-L-cysteine => L-alanine + an [L-cysteine desulfurase]-S-sulfanyl-L-cysteine (EC 2.8.1.7; RXN0-308)
   enzyme: cysteine desulfurase [Arabidopsis thaliana], encoded by AT1G08490; located in chloroplast; evidence: PMID 12033984, 12427997, 16437155, 17372218. Note: The cDNA encoding cysteine desulfurase (NFS2) has been identified and characterized in Arabidopsis thalinana. The molecular function of the cysteine desulfurase as catalyzing the formation of L-alanine and elemental sulphur by using L-cysteine as a substrate has been demonstrated in E. coli where the Arabidopsis gene has been recombinant expressed. Both seleno-cysteine as well as cysteine appeared to be suitable substrates but the enzyme expressed a much higher activity towards the seleno-substrate. The subcellular location was found to be the chloroplast by using GFP-fusion proteins. Proteins involved in the sulfur (SUF) protein-mediated Fe-S cluster biogenesis such as AtSufE have been shown to induce both the mitochondrial and the plastidic form (this gene) of cysteine desulfursase. Silencing of the plastidic cysteine desulfurase did not influence the mitochondrial form indicating that mitochondria and chloroplasts have separate, crucial cysteine desulfurases and Fe-S cluster assembly mechanisms.
   enzyme: cysteine desulfurase [Arabidopsis thaliana], encoded by NFS1 (AT5G65720); evidence: PMID 11158531, 16437155, 17372218. Note: The presence of a mitochondrial form of cysteine desulfurase (AtNFS1) has been demonstrated in Arabidopsis thaliana. This result has been discussed as a proof for the existence of a conserved Fe/S-cluster biosynthesis in mitochondria which is probably linked to intracellular iron homeostasis. Proteins involved in the sulfur (SUF) protein-mediated Fe-S cluster biogenesis such as AtSufE have been shown to induce both the mitochondrial (this gene) and the plastidic form of cysteine desulfursase. Silencing of the plastidic cysteine desulfurase did not influence the mitochondrial form indicating that mitochondria and chloroplast have separate, crucial cysteine desulfurases and Fe-S cluster assembly mechanisms.
- cholesterol + dioxygen + 2 reduced  adrenodoxin + 2 H+ => (22R)-22-hydroxycholesterol + H2O + 2 oxidized adrenodoxin (EC 1.14.13.-; RXN-7875)
   enzyme: cholesterol hydroxylase [Arabidopsis thaliana], encoded by CYP90B1 (AT3G50660); evidence: PMID 16460510, 11489171, 11319239, 12350224. Note: In Arabidopsis DWF4 encodes a cytochrome P450 monooxygenases described as a steroid 22α hydroxylase. The phenotype of Arabidopsis dwf4 mutant plants, shown to accumulate 22α-hydroxylated precursors, is rescued by feeding of 22α-hydroxylated brassinosteroids to the mutant plants. Similarly, the ectopic overexpression of the DWF4 cDNA increases the levels of 22α-hydroxylated brassinosteroids. Brassinazole, a triazole-type brassinosteroid biosynthesis inhibitor inducing dwarfism in various plant species, was shown to inhibit hydroxylation of brassinosteroids at position C-22 by binding the DWF4 protein. Key notes on the enzyme: Addition of brassinazole to the E.coli-expressed recombinant DWF4 protein induced a type II absorbance shift of the heme Soret band from 416 to 421 nm, indicating that the triazole group of brassinazole directly coordinates with the heme iron of DWF4. The dissociation constant Kd for brassinazole is 1.05 μM. Similarly, the triazole-type fungicide triadimefon was shown to induce a brassinosteroid-deficient phenotype and to bind the DWF4 protein (Kd=2.5 μM). In both experiments, the recombinant DWF4 proteins was unable to catalyze the conversion of campesterol to its hydroxylated form. The lack of electron-transport system (NADPH-cytochrome P450 reductase, cytochrome b5, NADH- cytochrome b5 reductase) in E.coli was postulated to be the cause of this observation [PMID 12350224, 11319239]. In a recent report, however, the gene was reported to have been expressed in E. coli from which it was partially purified. The recombinant protein was able to catalyze the hydroxylation of a variety of C27, C28 and C29 sterols: cholesterol (C27) was the best substrate, followed by campesterol (C28), while sitosterol (C29) was a poor substrate.
- a 3,5,7,9,11,13,15-hepta-oxo-hexadecanoyl-[PKS-acp] => octaketide SEK4b + H2O + a holo acp domain within a [polyketide synthase] + H+ (RXN-10735)
   enzyme: octaketide synthase [Aloe arborescens], encoded by OKS; evidence: PMID 16144421. Note: A cDNA clone was isolated from aloe plants by cDNA library screening. The cDNA was recombinantly expressed in E.coli and functionally characterized, the cDNA encodes a sequence, that shares 85-96% identity with the previously reported octaketide synthase. This enzymes produces the shunts SEK4 and SEK4b octoketides. The enzyme catalyzes the sequential condensations of eight molecules of malonyl-CoA to produce octaketides.
   enzyme: octaketide synthase [Hypericum perforatum], encoded by OKS. Note: A cDNA clone was isolated from Hypericum perforatum plants, the cDNA was recombinantly expressed in E.coli and functionally characterized. The cDNA encodes an enzyme similar to type II polyketide synthase. It catalyzes the condensation of acetyl-CoA and 7 malonyl-CoA to yield tri and octaketides including SEK4 and SEK4b [PMID 18647343].
   enzyme: type III polyketide synthase [Aloe arborescens], encoded by PKS4; evidence: PMID 19348024. Note: A cDNA clone was isolated from aloe plants by cDNA library screening. The cDNA was recombinantly expressed in E.coli and functionally characterized, the cDNA encodes a sequence, PKS4, that shares 85-96% identity with the previously reported octaketide synthase. This enzymes produces the shunts SEK4 and SEK4b octoketides. The enzyme catalyzes the sequential condensations of eight molecules of malonyl-CoA to produce octaketides.
- gondoate + H2O <=> lesquerolate + H+ (RXN-11233)
   enzyme: oleate 12-hydroxylase [Ricinus communis], encoded by FAH12; evidence: PMID 9085577. Note: A cDNA clone was isolated from seeds of ricinus communis. The cDNA was recombinantly expressed in transgenic arabidopsis and Nicotiana. The cDNA encodes a gene named FAH12 it has 67% identity with arabodopsis oleate 12 desaturase. The protein sequence has 3 histidine rich motifs which are conserved across all membrane bound desaturases. The enzyme is specificaly expressed in seeds and where the product ricinoleic acid accumulates.
- (24Z)-24-ethylidenelophenol + a ferrocytochrome b5 + dioxygen + H+ => (24Z)-4α-hydroxymethyl-stigmasta-7,24(24^1)-dien-3β-ol + a ferricytochrome b5 + H2O (EC 1.14.13; RXN-11935)
   enzyme: 24-ethylidenelophenol 4α-methyl oxidase [Arabidopsis thaliana], encoded by AT1G07420; evidence: PMID 11707264, 14653780. Note: Several lines of evidence suggest that this enzyme is involved in the second of two demethylation steps that occur during plant sterol biosynthesis. It should be capable of performing the reaction: 4α-methyl-δ7-sterol + 3 NADPH + 3H+ + 3 O2 -> a 4α-carboxy, δ-7-sterol + 3 NADP+ + 3 H2O. Enzymes of this class carry out three successive monooxygenation steps on the methyl group causing it to undergo the following series of changes: CH3->CH2OH->CHO->COOH. The final product of these reactions can then be acted on by a 3β-hydroxysteroid-dehydrogenase/C4-decarboxylase and a 3-keto-reductase to produce the final demethylated product. To date, no direct assays of this enzyme's activities have been performed.
- H+ + (E)-6-(methylsulfanyl)hexanal oxime + NADPH + dioxygen + L-cysteine => (Z)-1-(L-cystein-S-yl)-N-hydroxy-ω-(methylsulfanyl)hexan-1-imine + NADP+ + 2 H2O (RXNQT-4315)
   enzyme: CYP83A1 6-methylthiohexanaldoxime monooxygenase [Arabidopsis thaliana], gene not recorded (protein CYP83A1 monooxygenase); evidence: PMID 11158532, 12970475, 11553739, 12049923. Note: CYP83A1 metabolizes aldoximes derived from chain-elongated methionine. The Km for these aliphatic aldoximes is in the range of 20 to 150 uM. Both CYP83A1 and CYP83B1 metabolize phenylacetaldoxime. However phenylacetaldoxime is a better substrate for CYP83B1. The Km of CYP83A1 for phenylacetaldoxime is 3-fold higher than that of CYP83B1. The catalytic efficiency (Kcat/Km) of CYP83B1 is 6 times higher than that of CYP83A1. The reaction is thought to involve a carbon-sulfur lyase to form the thiohydroximate from the intermediate alkylthiohydroximate.
- UDP-α-D-glucose + quercetin <=> UDP + H+ + quercetin 3'-O-glucoside (RXN-10787)
   enzyme: quercetin 3'-O-glucosyltransferase [Arabidopsis thaliana], encoded by UGT71C1 (AT2G29750), UGT88A1 (AT3G16520), UGT71C2 (AT2G29740)
   enzyme: Glyma.09G128400 [Glycine max], encoded by Glyma.09G128400
   enzyme: Glyma.16G176000 [Glycine max], encoded by Glyma.16G176000
- L-lysine + 4-(methylsulfanyl)-2-oxobutanoate => 6-amino-2-oxohexanoate + L-methionine (RXN4FS-15)
   enzyme: Aminotransferase ALD1, chloroplastic, encoded by ALD1 (AT2G13810.1)
- (E)-4-(methylsulfanyl)butanal oxime + NADPH + dioxygen + L-cysteine + H+ => (Z)-1-(L-cystein-S-yl)-N-hydroxy-ω-(methylsulfanyl)butan-1-imine + NADP+ + 2 H2O (RXN-2207)
   enzyme: CYP83A1 4-methylthiobutanaldoxime monooxygenase [Arabidopsis thaliana], gene not recorded (protein CYP83A1 monooxygenase); evidence: PMID 11158532, 12970475, 11553739, 12049923. Note: CYP83A1 metabolizes aldoximes derived from chain-elongated methionine. The Km for these aliphatic aldoximes is in the range of 20 to 150 uM. Both CYP83A1 and CYP83B1 metabolize phenylacetaldoxime. However phenylacetaldoxime is a better substrate for CYP83B1. The Km of CYP83A1 for phenylacetaldoxime is 3-fold higher than that of CYP83B1. The catalytic efficiency (Kcat/Km) of CYP83B1 is 6 times higher than that of CYP83A1. The reaction is thought to involve a carbon-sulfur lyase to form the thiohydroximate from the intermediate alkylthiohydroximate.
- (-)-(4S)-α-terpineol <=> 1,8-cineole (RXN-5102)
   enzyme: 1,8-cineole synthase [Arabidopsis thaliana], encoded by TPS-Cin (AT3G25820); evidence: PMID 15299125. Note: The main product of the conversion of geranyl-PP by TPS-Cin is the monoterpene 1,8-cineole (52%). This enzyme is however also able to calalyze the biosynthesis of several additional monoterpenes, albeit in minor quantities: sabinene (14.5%), myrcene (13.3%), β-pinene (7.8%), limonene (4%), α-terpineol (2.4%), α-pinene (1.9%), terpinolene (0.8%) and α-thujene (0.6%).
- (Z)-phenylacetaldehyde oxime + dioxygen + L-cysteine + NADPH + 2 H+ => (Z)-1-(L-cystein-S-yl)-N-hydroxy-2-phenylethan-1-imine + 2 H2O + NADP+ (RXN-4603)
   enzyme: CYP83B1 phenylacetaldoxime monooxygenase [Arabidopsis thaliana], gene not recorded (protein CYP83B1 monooxygenase); evidence: PMID 12970475, 11553739, 11158532. Note: Both CYP83B1 and CYP83A1 can metabolize aldoximes and produce corresponding thiohydroxamic acids. CYP83B1 more efficiently metabolizes tryptophan-derived aldoximes, whereas CYP83A1 more efficiently metabolizes aldoximes derived from chain-elongated methionine.
   enzyme: CYP83A1 phenylacetaldoxime monooxygenase [Arabidopsis thaliana], gene not recorded (protein CYP83A1 monooxygenase); evidence: PMID 11158532, 12970475, 11553739, 12049923. Note: CYP83A1 metabolizes aldoximes derived from chain-elongated methionine. The Km for these aliphatic aldoximes is in the range of 20 to 150 uM. Both CYP83A1 and CYP83B1 metabolize phenylacetaldoxime. However phenylacetaldoxime is a better substrate for CYP83B1. The Km of CYP83A1 for phenylacetaldoxime is 3-fold higher than that of CYP83B1. The catalytic efficiency (Kcat/Km) of CYP83B1 is 6 times higher than that of CYP83A1. The reaction is thought to involve a carbon-sulfur lyase to form the thiohydroximate from the intermediate alkylthiohydroximate.
- L-phenylalanine + 3-(imidazol-5-yl)pyruvate => 3-phenyl-2-oxopropanoate + L-histidine (RXN4FS-18)
   enzyme: Aromatic aminotransferase ISS1, encoded by AT1G80360
- (S)-1-pyrroline-5-carboxylate + NAD+ + 2 H2O => H+ + L-glutamate + NADH (EC 1.5.1; PYRROLINECARBDEHYDROG-RXN)
   enzyme: 1-pyrroline-5-carboxylate dehydrogenase [Solanum tuberosum], gene not recorded; evidence: PMID 12223682
- NADP+ [in] + H+ [in] + 2 e- => NADPH [in] (RXN-924)
   enzyme: photosystem I [Chlamydomonas reinhardtii], encoded by psaC (CHRECP067); located in chloroplast thylakoid membrane; evidence: PMID 17476261. Note: PS I is composed of 14 polypeptides: PsaA, B, C, D, E, F, G, H, I, J, K, L, N, and O. Of these, four (psaA, B, C, and J) are encoded by the chloroplast genome. The three of these form the core of the PS I, binding all of the electron cofactors. The psa A/B heterodimer comprises most of the mass of PS I, with seven membrane-inserted polsypeptides (PsaF, G, H, I, J, K, L) on the periphery. PSAG, H, and N are special to eukaryotes and involved in binding LHC polypeptides.
- L-glutamine + 3-(imidazol-5-yl)pyruvate => 2-oxoglutaramate + L-histidine (RXN4FS-27)
   enzyme: Aromatic aminotransferase ISS1, encoded by AT1G80360
- benzoyl-CoA + 2-phenylethanol <=> phenylethylbenzoate + coenzyme A (RXN-11265)
   enzyme: benzoyl-CoA:phenylethanol benzoyltransferase [Petunia x hybrida], encoded by BPBT; evidence: PMID 15286288, 17194766. Note: BPBT, an important enzyme for volatile benzenoid and benzoic acid biosynthesis, is a member of the BAHD family of acyltransferases. Sequence analyses reveal that it has the typical HxxxD domain associated with catalysis in this class of enzymes. Purified recombinant BPBT accepted a wide range of substrates in in vitro reactions. But the relative specific activity was highest for the formation of benzylbenzoate from benzoyl-CoA and benzyl alcohol (19.7 +/-3.4 nkat/mg protein). It also showed roughly 90% of this level of activity when benzyl alcohol was replaced by 2-phenylethanol in the reactions. Reducing BPBT transcript levels led to reduced production of benzylbenzoate and phenylethylbenzoate in petunia flowers confirming the in vivo relevance of this enzyme for volatile benzenoid production. As expected, based on its participation in floral volatile production, transcripts for this enzyme appear to be produced predominantly in the limb of the corolla. In addition, the transcript levels vary in a diurnal pattern that matches the level of BPBT enzyme activity and benzylbenzoate production.
- a long-chain fatty acyl-CoA + n malonyl-CoA => a very-long-chain fatty acyl-CoA + n CO2 + n coenzyme A (RXN-1026)
   enzyme: fatty acid elongase [Arabidopsis thaliana], encoded by AT1G04220; evidence: PMID 18786002. Note: Within the very long chain fatty acid elongase gene family, DAISY (At1G04220) is involved in root suberin biosynthesis by supplying chain elongated fatty acids as precursors of aliphatic suberin monomers. Suberin monomers, fatty acids and derivatives with a chain length longer than C20 were significantly reduced in DAISY knockout mutant plants. The mutants had significantly reduced root growth. DAISY is expressed in the root stele, senescing sepals, siliques abscission zones and chalazamicropyle region of seeds. The gene expression is induced by salt, drought and wound stress.
   enzyme: fatty acid elongase [Arabidopsis thaliana], encoded by CER6 (AT1G68530). Note: The seeds of Arabidopsis thaliana contain approximately 28% (w/w of total fatty acids) of very-long-chain fatty acids (VLCFAs), and the most common of those is gondoate (20:1). VLCFAs are synthesized as acyl-CoAs by the endoplasmic reticulum-localized elongase multiprotein complex. The so-called "condensing enzymes" are components of the elongase complex that catalyze the first reaction of the elongase cycle in which the two carbons that originate from malonyl-CoA are condensed to the growing acyl-CoA moiety. Studies have shown that in yeast two different condensing enzymes participate in the elongase complex, each with different specificity for the length of the acyl moiety. In Arabidopsis thaliana there appear to be even more enzymes that fulfil this role. 20 putative genes encoding for such enzymes have been identified. The CER6 gene from Arabidopsis thaliana appears to be involved in the production of C26 and longer VLCFAs for epicuticular waxes. Suppression of the gene in transgenic Arabidopsis plants nearly abolished stem wax accumulation, and resulted in conditional male sterility (the loss of pollen coat lipids can disrupt interactions with the stigma, inhibiting pollen hydration and causing sterility). In addition, the predominant VLCFA wax components found in the mutants were only 24 carbon long, while those found in natural waxes are up to 34 carbons in length, suggesting that CER6 is required for elongation of C24 VLCFAs. Thus, CER6 is believed to be the major condensing enzyme for stem wax and pollen coat lipid biosynthesis. The initial observations were confirmed by expression of the Arabidopsis CER6 gene in S. cerevisiae mutants lacking the indigenous long-chain 3-ketoacyl-CoA synthases. VLCFAs analysis of the complemented mutants detected only C24, C26 and C28 acids. The CER6 gene has been cloned and sequenced, and used for complementation of the original Arabidopsis mutants. CER6 is highly transcribed throughout development, exclusively in the epidermal cells. Light is essential for CER6 transcription, and osmotic stress and the presence of abscisic acid enhance CER6 transcript accumulation.
   enzyme: fatty acid elongase [Arabidopsis thaliana], encoded by AT1G25450, AT5G43760
   enzyme: β-ketoacyl-CoA synthase [Simmondsia chinensis], encoded by FAE; evidence: PMID 8742713. Note: A cDNA was isolated from microsomal preparations of jojoba embryo's. Brassica napus and Arabidopsis were transformed with vector containing protein coding region in Agrobacterium tumefaciens. A hydrophilic region of the protein was expressed as a fusion protein with glutathione S-transferase and antibodies were raised for this GST-jojba KCS fusion protein. This protein was shown to catalyze the condensation of malonyl-CoA with long chain acyl-CoA, the initial step of microsomal fatty acyl-CoA elongation pathway responsible for the formation of very long chain fatty acids (> 18 carbon long).
   enzyme: fatty acid elongase [Arabidopsis thaliana], encoded by KCS1 (AT1G01120); evidence: PMID 10074711, 9263455, 9211877, 16765910. Note: The seeds of Arabidopsis thaliana contain approximately 28% (w/w of total fatty acids) of very-long-chain fatty acids (VLCFAs), and the most common of those is gondoate (20:1). VLCFAs are synthesized as acyl-CoAs by the endoplasmic reticulum-localized elongase multiprotein complex. The so-called "condensing enzymes" are components of the elongase complex that catalyze the first reaction of the elongase cycle in which the two carbons that originate from malonyl-CoA are condensed to the growing acyl-CoA moiety. Studies have shown that in yeast two different condensing enzymes participate in the elongase complex, each with different specificity for the length of the acyl moiety. In Arabidopsis thaliana there appear to be even more enzymes that fulfil this role. 20 putative genes encoding for such enzymes have been identified. The KCS1 gene from Arabidopsis thaliana was expressed in yeast and its function as a fatty acid elongase condensing enzyme confirmed. In elongation assays performed in yeast microsomes KCS1 showed greatest activity toward C18:0-CoA and had some activity with 20:0, 22:0, and 24:0 substrates. The analysis of a KCS1 mutant demonstrated large decreases in C26 to C30 wax alcohols and aldehydes, showing involvement of the KCS1 gene in very long chain fatty acid and wax biosynthesis in vegetative tissues. When the KCS1 gene was cloned with a His6 tag and purified, it was found that the purified enzyme was most active with 16:0, 16:1, 18:0, and 20:0, but had very little activity with 18:1 and acyl chains longer than C20. Taken together with the earlier findings, KCS1 likely catalyzes early elongation steps in wax biosynthesis.
